Pathway figure: Schematic of CPT’s anti-inflammatory mechanism in LPS-stimulated RAW264.7 cells
Paper: Cryptotanshinone from Salvia miltiorrhiza Bunge (Danshen) inhibited inflammatory responses via TLR4/MyD88 signaling pathway. Xin-Xing Li, et al. Chin Med. 2020;15:20. PMC7053069, F7
Automatic matches of the figure's words to Homo sapiens gene names (unchecked): TLR4, MYD88, KEAP1

Caption: The schematic of CPT’s anti-inflammatory mechanism in LPS-stimulated RAW264.7 cells
